Pathway figure: LncRNAs involved in regulating the RIG-I signaling pathway
Paper: The lncRNAs involved in regulating the RIG-I signaling pathway. Jing Liu, et al. Front Cell Infect Microbiol. 2022;12:1041682. PMC9682092, F3
Possible Homo sapiens genes, matched automatically to the figure's text: TUG1, PVT1, DLEU2, MAVS, TBK1, IRF3, IRF7
Possible Mus musculus genes, matched automatically to the figure's text: Hk, Tug1, Pvt1, Dleu2, Mavs, Tbk1, Irf3, Irf7

Caption: The triangle relationship between lncRNAs, the RIG-I signaling pathway, and glycolysis. LncRNAs promote HK activity abd lactate production. Lactate negatively regulates MAVS and subsequently impress TBK1-IRF3 activation and IFN-I production. Mitochondria HK activity inac-tivated, and glycolysis is suffered blocks during RIG-I activation. LncRNA IGFBP4–1 increases the expression of HK through their miR sponge. It could be that lncRNAs regulate HK and inhibit the binding of MAVS to RIG-I, thereby inhibiting the intensity of the RIG-I signaling pathway.
